The Putative Sulfate Transporter (CysZ) Family (TC 9.B.7)

Transporter Classification Database family. Class 9: Incompletely Characterized Transport Systems; subclass 9.B: Putative transport proteins.

The E. coli CysZ protein has a size of 253 aas with 5 TMS. It is a member of the DUF540 or COG2981 protein family. CysZ mutants are deficient in sulfate assimilation and are believed to be defective for sulfate uptake (Britton et al., 1983; Byrne et al., 1988; Parra et al., 1983). Thus CysZ may be a sulfate permease.

Distant homologues of about the same size are found in numerous bacteria and fungi (e.g., CAE76364 in Neurospora crassa and Q08219 in Saccharomyces cerevisiae), and many organisms have multiple CysZ homologues. In no case is the function established.

This 5TMS protein may be distantly related to 5TMS uptake proteins of the ABC superfamily.

The proposed transport process catalyzed by CysZ is:

SO4= (out) ⇋ SO4= (in)